EC 3.5.1.81: N-Acyl-D-amino-acid deacylase (BRENDA) (part 2 of 2)
Reaction: N-acyl-D-amino acid + H2O = a carboxylate + D-amino acid

Liu, J.; Asano, Y.; Ikoma, K.; Yamashita, S.; Hirose, Y.; Shimoyama, T.; Takahashi, S.; Nakayama, T.; Nishino, T. Purification, characterization, and primary structure of a novel N-acyl-D-amino acid amidohydrolase from Microbacterium natoriense TNJL143-2 (2012), J. Biosci. Bioeng., 114, 391-397.
Organisms: Microbacterium natoriense, Microbacterium natoriense TNJL143-2
Protein: AcyM (I7HFV7) [Microbacterium natoriense, Microbacterium natoriense TNJL143-2]
Natural substrates and products: N-acetyl-D-phenylalanine + H2O -> acetate + D-phenylalanine [Microbacterium natoriense, Microbacterium natoriense TNJL143-2]; N-acyl-D-amino acid + H2O -> a carboxylate + D-amino acid [Microbacterium natoriense]
Substrates and products: no activity with N-acetyl-L-amino acids [Microbacterium natoriense, Microbacterium natoriense TNJL143-2]; N-acetyl-D-leucine + H2O -> acetate + D-leucine (59.9% of the activity with N-acetyl-D-phenylalanine) [Microbacterium natoriense, Microbacterium natoriense TNJL143-2]; N-acetyl-D-methionine + H2O -> acetate + D-methionine (25.1% of the activity with N-acetyl-D-phenylalanine) [Microbacterium natoriense, Microbacterium natoriense TNJL143-2]; N-acetyl-D-phenylalanine + H2O -> acetate + D-phenylalanine (the enzyme purified from the cells of strain TNJL143-2 displays the highest preference for N-acetyl-D-phenylalanine) [Microbacterium natoriense, Microbacterium natoriense TNJL143-2]; N-acetyl-D-tryptophan + H2O -> acetate + D-tryptophan (14.4% of the activity with N-acetyl-D-phenylalanine) [Microbacterium natoriense]; N-acetyl-D-valine + H2O -> acetate + D-valine (6.0% of the activity with N-acetyl-D-phenylalanine) [Microbacterium natoriense]
Metals and ions: the unique cysteine residue that serves as a ligand to the active-site zinc ions in AFD and other N-acyl-D-amino acid amidohydrolases is not conserved in AcyM and is replaced by alanine [Microbacterium natoriense]
Inhibitors (-): CuCl2 (93% inhibition at 1 mM) [Microbacterium natoriense]; EDTA (35% inhibition at 20 mM, low inhibition level) [Microbacterium natoriense]; HgCl2 (99% inhibition at 1 mM) [Microbacterium natoriense]; no inhibition by 1 mM of by CaCl2, CoCl2, FeCl2, MnCl2, or CdCl2 [Microbacterium natoriense]; N-acetyl-D-phenylalanine (substrate inhibition at high concentrations) [Microbacterium natoriense]; ZnCl2 (96% inhibition at 1 mM) [Microbacterium natoriense]
IC50: 3-10 mM for N-acetyl-D-phenylalanine (pH 7.0, 37°C) [Microbacterium natoriense]
KM: Michaelis-Menten kinetics [Microbacterium natoriense]; 2.5 mM for N-acetyl-D-phenylalanine (pH 7.0, 37°C) [Microbacterium natoriense]
kcat: 41 s-1 for N-acetyl-D-phenylalanine (pH 7.0, 37°C) [Microbacterium natoriense]
Function: evolution (the enzyme is a protein of 495 amino acids with a relatively low sequence similarity to a N-acyl-D-amino acid amidohydrolase from Alcaligenes faecalis DA1 (termed AFD), a binuclear zinc enzyme of the alpha/beta-barrel amidohydrolase superfamily. The unique cysteine residue that serves as a ligand to the active-site zinc ions in AFD and other N-acyl-D-amino acid amidohydrolases is not conserved in AcyM and is replaced by alanine. AcyM is the most closely related to a N-acyl-D-amino acid amidohydrolase of Gluconobacter oxydans (termed Gox1177) and phylogenetically distant from AFD and all other N-acyl-D-amino acid amidohydrolases that have been biochemically characterized. AcyM, along with Gox1177, appears to represent a new phylogenetic subcluster of N-acyl-D-amino acid amidohydrolases) [Microbacterium natoriense]
Source tissue: culture condition:N-acetyl-DL-phenylalanine-grown cell [Microbacterium natoriense]
Subunits: monomer (1 * 56000, SDS-PAGE) [Microbacterium natoriense]
Molecular weight: 56000 Da (1 * 56000, SDS-PAGE) [Microbacterium natoriense]
pH optimum: 8-9 [Microbacterium natoriense]
pH range: 6-10 (activity range, profile overview) [Microbacterium natoriense]
Temperature optimum: 45 °C [Microbacterium natoriense]
Temperature range: 20-55 °C (activity range, profile overview) [Microbacterium natoriense]
pH stability: 5-10 (purified enzyme, over 60% activity remaining within this range) [Microbacterium natoriense]
Thermal stability: 20-45 °C (purified enzyme, over 60% activity remaining within this range) [Microbacterium natoriense]; 55 °C (purified enzyme, inactivation) [Microbacterium natoriense]
Cloning: DNA and amino acid sequence determination and analysis, sequence comparison and phylogenetic analysis [Microbacterium natoriense]
Purification: native enzyme 77fold to homogeneity by dialysis, several steps of anion exchange chromatography and one step of hydrophobic interaction chromatography, followed by gel filtration [Microbacterium natoriense]
Names used: AcyM [Microbacterium natoriense]; DAA [Microbacterium natoriense]; N-Acyl-D-amino acid amidohydrolase [Microbacterium natoriense]

Wang, W.; Xi, H.; Bi, Q.; Hu, Y.; Zhang, Y.; Ni, M. Cloning, expression and characterization of D-aminoacylase from Achromobacter xylosoxidans subsp. denitrificans ATCC 15173 (2013), Microbiol. Res., 168, 360-366.
Organisms: Achromobacter denitrificans, Achromobacter denitrificans ATCC 15173
Protein: S4T8N6 (gene ADdan) [Achromobacter denitrificans, Achromobacter denitrificans ATCC 15173]
Natural substrates and products: N-acyl-D-amino acid + H2O -> a carboxylate + D-amino acid [Achromobacter denitrificans]
Substrates and products: N-acetyl-D-alanine + H2O -> acetate + D-alanine (16% of the activity with N-acetyl-D-methionine) [Achromobacter denitrificans]; N-acetyl-D-aspartate + H2O -> acetate + D-aspartate (25% of the activity with N-acetyl-D-methionine) [Achromobacter denitrificans, Achromobacter denitrificans ATCC 15173]; N-acetyl-D-leucine + H2O -> acetate + D-leucine (61% of the activity with N-acetyl-D-methionine) [Achromobacter denitrificans, Achromobacter denitrificans ATCC 15173]; N-acetyl-D-methionine + H2O -> acetate + D-methionine (best substrate) [Achromobacter denitrificans, Achromobacter denitrificans ATCC 15173]; N-acetyl-D-phenylalanine + H2O -> acetate + D-phenylalanine (54% of the activity with N-acetyl-D-methionine) [Achromobacter denitrificans, Achromobacter denitrificans ATCC 15173]; N-acetyl-D-tryptophan + H2O -> acetate + D-tryptophan (14% of the activity with N-acetyl-D-methionine) [Achromobacter denitrificans]; N-acetyl-D-tyrosine + H2O -> acetate + D-tyrosine (5.0% of the activity with N-acetyl-D-methionine) [Achromobacter denitrificans]; N-acetyl-D-valine + H2O -> acetate + D-valine (8.0% of the activity with N-acetyl-D-methionine) [Achromobacter denitrificans, Achromobacter denitrificans ATCC 15173]
Metals and ions: Mg2+ has no significant influence on the recombinant D-aminoacylase [Achromobacter denitrificans]
Inhibitors (-): Ca2+ (low inhibition) [Achromobacter denitrificans]; Cu2+ [Achromobacter denitrificans]; Fe2+ [Achromobacter denitrificans]; Hg2+ [Achromobacter denitrificans]; Mn2+ (low inhibition) [Achromobacter denitrificans]; Ni2+ (low inhibition) [Achromobacter denitrificans]; Zn2+ [Achromobacter denitrificans]
Specific activity: 204 µmol/min/mg (purified recombinant enzyme, pH 7.8, 37°C) [Achromobacter denitrificans]
Subunits: x * 52000, recombinant His-tagged enzyme, SDS-PAGE [Achromobacter denitrificans]
Molecular weight: 52000 Da (x * 52000, recombinant His-tagged enzyme, SDS-PAGE) [Achromobacter denitrificans]
pH optimum: 8 (recombinant enzyme) [Achromobacter denitrificans]
Temperature optimum: 50 °C (recombinant enzyme) [Achromobacter denitrificans]
Temperature range: 25-50 °C (activity range, recombinant enzyme, the activity decreased rapidly above 50°C) [Achromobacter denitrificans]
pH stability: 6.5-8.5 (purified recombinant enzyme, 37°C, 30 min, stable at) [Achromobacter denitrificans]
Thermal stability: 45 °C (purified recombinant enzyme, pH 7.5, 30 min, 80% activity remaining) [Achromobacter denitrificans]; 50 °C (purified recombinant enzyme, pH 7.5, 30 min, 50% activity remaining) [Achromobacter denitrificans]; 55 °C (purified recombinant enzyme, pH 7.5, 30 min, inactivation) [Achromobacter denitrificans]
Cloning: gene ADdan, DNA and amino acid sequence determination and analysis, sequence comparison, recombinant expression of the His-tagged enzyme in Escherichia coli strain BL21(DE3) using pET-28a with a T7 promoter [Achromobacter denitrificans]
Purification: recombinant His-tagged enzyme 8.5fold from Escherichia coli strain BL21(DE3) by nickel affinity chhromatography and ultrafiltration to homogeneity [Achromobacter denitrificans]
Application: synthesis (the enzyme can be useful for industrial production of D-amino acids) [Achromobacter denitrificans]
Names used: D-Aminoacylase [Achromobacter denitrificans]

Peng, I.; Lo, K.; Hsu, C.; Lee, C. Increasing the storage and oxidation stabilities of N-acyl-D-amino acid amidohydrolase by site-directed mutagenesis of critical methionine residues (2012), Process Biochem., 47, 1785-1790.
Organisms: Variovorax paradoxus, Variovorax paradoxus Iso1
Protein: Q6EMR8 [Variovorax paradoxus, Variovorax paradoxus Iso1]
Natural substrates and products: N-acetyl-D-methionine + H2O -> acetate + D-methionine [Variovorax paradoxus, Variovorax paradoxus Iso1]
Metals and ions: Zn2+ (required, enzyme-bound) [Variovorax paradoxus]
Inhibitors (-): Met221 spatial closeness to the zinc-assistant catalytic center is highly potential as the primary site for oxidative inactivation of the enzyme via its methionine residue [Variovorax paradoxus]
KM: 0.0137 mM for N-acetyl-D-methionine (recombinant mutant M254L, pH and temperature not specified in the publication) [Variovorax paradoxus]; 0.0144 mM for N-acetyl-D-methionine (recombinant mutant M352L, pH and temperature not specified in the publication) [Variovorax paradoxus]; 0.0155 mM for N-acetyl-D-methionine (recombinant mutant M221L, pH and temperature not specified in the publication) [Variovorax paradoxus]; 0.0196 mM for N-acetyl-D-methionine (recombinant mutant M39L, pH and temperature not specified in the publication) [Variovorax paradoxus]; 0.0279 mM for N-acetyl-D-methionine (recombinant wild-type enzyme, pH and temperature not specified in the publication) [Variovorax paradoxus]; 0.263 mM for N-acetyl-D-methionine (recombinant mutant M56L, pH and temperature not specified in the publication) [Variovorax paradoxus]
kcat: 25.2 s-1 for N-acetyl-D-methionine (recombinant mutant M56L, pH and temperature not specified in the publication) [Variovorax paradoxus]; 34.56 s-1 for N-acetyl-D-methionine (recombinant mutant M352L, pH and temperature not specified in the publication) [Variovorax paradoxus]; 54.06 s-1 for N-acetyl-D-methionine (recombinant mutant M254L, pH and temperature not specified in the publication) [Variovorax paradoxus]; 57.53 s-1 for N-acetyl-D-methionine (recombinant wild-type enzyme, pH and temperature not specified in the publication) [Variovorax paradoxus]; 61.31 s-1 for N-acetyl-D-methionine (recombinant mutant M39L, pH and temperature not specified in the publication) [Variovorax paradoxus]; 76.08 s-1 for N-acetyl-D-methionine (recombinant mutant M221L, pH and temperature not specified in the publication) [Variovorax paradoxus]
kcat/KM: 2.06 mM-1 s-1 for N-acetyl-D-methionine (recombinant wild-type enzyme, pH and temperature not specified in the publication) [Variovorax paradoxus]; 2.41 mM-1 s-1 for N-acetyl-D-methionine (recombinant mutant M352L, pH and temperature not specified in the publication) [Variovorax paradoxus]; 3.12 mM-1 s-1 for N-acetyl-D-methionine (recombinant mutant M39L, pH and temperature not specified in the publication) [Variovorax paradoxus]; 3.94 mM-1 s-1 for N-acetyl-D-methionine (recombinant mutant M254L, pH and temperature not specified in the publication) [Variovorax paradoxus]; 4.9 mM-1 s-1 for N-acetyl-D-methionine (recombinant mutant M221L, pH and temperature not specified in the publication) [Variovorax paradoxus]; 9.58 mM-1 s-1 for N-acetyl-D-methionine (recombinant mutant M56L, pH and temperature not specified in the publication) [Variovorax paradoxus]
Specific activity: 51.27 µmol/min/mg (purified recombinant mutant M56L, substrate N-acetyl-D-methionine, pH and temperature not specified in the publication) [Variovorax paradoxus]; 52.83 µmol/min/mg (purified recombinant mutant M254L, substrate N-acetyl-D-methionine, pH and temperature not specified in the publication) [Variovorax paradoxus]; 54.42 µmol/min/mg (purified recombinant mutant M352L, substrate N-acetyl-D-methionine, pH and temperature not specified in the publication) [Variovorax paradoxus]; 71.06 µmol/min/mg (purified recombinant mutant M39L, substrate N-acetyl-D-methionine, pH and temperature not specified in the publication) [Variovorax paradoxus]; 76.58 µmol/min/mg (purified recombinant wild-type enzyme, substrate N-acetyl-D-methionine, pH and temperature not specified in the publication) [Variovorax paradoxus]; 85.78 µmol/min/mg (purified recombinant mutant M221L, substrate N-acetyl-D-methionine, pH and temperature not specified in the publication) [Variovorax paradoxus]
Function: malfunction (replacement of methionine M221 with leucine in the enzyme successfully enhances the oxidative resistance, half-life, and enzyme activity) [Variovorax paradoxus]; structure comparison of wild-type and mutant enzyme with the enzyme from Alcaligenes faecalis DA1, homology modeling, overview [Variovorax paradoxus]
Variants: M221L (site-directed mutagenesis, the mutant shows 10% enhanced activity and a 44% decreased Km, but a 2.4fold increased kcat/Km compared to the wild-type enzyme, the mutant half-life at 4°C increases up to 6fold compared to the wild-type) [Variovorax paradoxus]; M254L (site-directed mutagenesis, the mutant shows 30% reduced activity, but increased half-life compared to the wild-type enzyme) [Variovorax paradoxus]; M352L (site-directed mutagenesis, the mutant shows 30% reduced activity, but similar half-life compared to the wild-type enzyme) [Variovorax paradoxus]; M39L (site-directed mutagenesis, the mutant shows 10% reduced activity, but increased half-life compared to the wild-type enzyme) [Variovorax paradoxus]; M56L (site-directed mutagenesis, the mutant shows 30% reduced activity, but similar half-life compared to the wild-type enzyme) [Variovorax paradoxus]
Stability: the recombinant enzyme is unstable during protein purification and storage at 4°C probably due to methionine oxidation [Variovorax paradoxus]
Storage: the recombinant enzyme is unstable during protein purification and storage at 4°C probably due to methionine oxidation [Variovorax paradoxus]
Cloning: recombinant expression of wild-type and mutant enzymes in Escherichia coli strain JM109 [Variovorax paradoxus]
Purification: recombinant wild-type and mutant enzymes from Escherichia coli strain JM109 by ammonium sulfate fractionation, anion exchange chromatography, hydrophobic interaction chromatography, and ultrafiltration [Variovorax paradoxus]
Names used: N-Acyl-D-amino acid amidohydrolase [Variovorax paradoxus]; N-D-AAase [Variovorax paradoxus]

Arima, J.; Isoda, Y.; Hatanaka, T.; Mori, N. Recombinant production and characterization of an N-acyl-D-amino acid amidohydrolase from Streptomyces sp. 64E6 (2013), World J. Microbiol. Biotechnol., 29, 899-906.
Organisms: Streptomyces sp., Streptomyces sp. 64E6
Protein: da-acy (S0AUN2) [Streptomyces sp., Streptomyces sp. 64E6]
Substrates and products: the enzyme hydrolyzes various N-acetyl-D-amino acids that have hydrophobic side chains. The activity toward N-chloroacetyl-D-Phe is 2.1-fold higher than that toward N-acetyl-D-Phe, indicating that the structure of N-acylated portion of substrate alters the activity [Streptomyces sp., Streptomyces sp. 64E6]; N-acetyl-D-methionine + H2O -> acetate + D-methionine [Streptomyces sp., Streptomyces sp. 64E6]; N-acetyl-D-phenylalanine + H2O -> acetate + D-phenylalanine [Streptomyces sp., Streptomyces sp. 64E6]; N-chloroacetyl-D-phenylalanine + H2O -> chloroacetate + D-phenylalanine (2.1-fold higher activity compared to N-acetyl-D-Phe) [Streptomyces sp., Streptomyces sp. 64E6]
Metals and ions: Co2+ (activates) [Streptomyces sp.]
Specific activity: 0.05-6.32 U/mg, substrate N-acetyl-D-phenylalanine, different lines, pH and temperature not specified in the publication, in absence of Co2+ [Streptomyces sp.]; 7.34 µmol/min/mg (substrate N-acetyl-D-phenylalanine, pH and temperature not specified in the publication, in presence of Co2+) [Streptomyces sp.]; 9.31 µmol/min/mg (substrate N-acetyl-D-methionine , pH and temperature not specified in the publication, in presence of Co2+) [Streptomyces sp.]
Source tissue: culture condition:glucose-grown cell (when using glycerol as a carbon source for cultivation, the recombinant enzyme from Streptomyces sp. 64E6 is produced in 4.2fold greater quantities by Streptomyces lividans than when using glucose) [Streptomyces sp.]; culture condition:glycerol-grown cell (when using glycerol as a carbon source for cultivation, the recombinant enzyme from Streptomyces sp. 64E6 is produced in 4.2fold greater quantities by Streptomyces lividans than when using glucose) [Streptomyces sp.]
pH optimum: 8-9 [Streptomyces sp.]
pH stability: 5.5-9 (purifed recombinant enzyme, stable at) [Streptomyces sp.]
Thermal stability: 30 °C (purifed recombinant enzyme, stable up to) [Streptomyces sp.]
Cloning: cloning by sequence-based screening, DNA and amino acid sequence determination and analysis, recombinant expression in Escherichia coli and Streptomyces lividans [Streptomyces sp.]
Application: synthesis (N-acyl-D-amino acid amidohydrolases are often used as tools for the optical resolution of D-amino acids, which are important products with applications in industries related to medicine and cosmetics) [Streptomyces sp.]
Names used: D-Aminoacylase [Streptomyces sp.]; N-Acyl-D-amino acid amidohydrolase [Streptomyces sp.]

Hambardzumyan, A.; Mkhitaryan, A.; Paloyan, A.; Dadayan, S.; Saghyan, A. Catalytic properties of aminoacylase of strain Rhodococcus armeniensis AM6.1 (2016), Appl. Biochem. Microbiol., 52, 250-255 .
Organisms: Rhodococcus armeniensis, Rhodococcus armeniensis AM6.1
Substrates and products: absolute stereospecificity to the D-stereoisomers of N-acetyl-amino acids. The enzyme does practically not react with acidic and hydrophilic N-acetyl-amino acids [Rhodococcus armeniensis, Rhodococcus armeniensis AM6.1]; exhibits absolute stereospecificity to the D-stereoisomers of N-acetyl-amino acids. The enzyme is most active with N-acetyl-D-methionine, as well as with aromatic and hydrophobic N-acetylamino acids and interacts weakly with basic substrates. It is practically not active with acidic and hydrophilic N-acetyl-amino acids. Substrate specificity, overview. No activity with N-acetyl-L-valine, N-acetyl-DL-serine, N-acetyl-DL-threonine, N-acetyl-DL-aspartic acid, and N-acetyl-L-methionine. Only D-enantiomers are produced in the hydrolysis of the racemic substrates [Rhodococcus armeniensis, Rhodococcus armeniensis AM6.1]; N-acetyl-D-alanine + H2O <=> acetate + D-alanine (low activity) [Rhodococcus armeniensis]; N-acetyl-D-alanine + H2O -> acetate + D-alanine (activity is 30.7% compared to the activity with N-acetyl-D-methionine) [Rhodococcus armeniensis]; N-acetyl-D-allylglycine + H2O <=> acetate + D-allylglycine (moderate activity) [Rhodococcus armeniensis]; N-acetyl-D-arginine + H2O <=> acetate + D-arginine (low activity) [Rhodococcus armeniensis]; N-acetyl-D-leucine + H2O <=> acetate + D-leucine (low activity) [Rhodococcus armeniensis, Rhodococcus armeniensis AM6.1]; N-acetyl-D-leucine + H2O -> acetate + D-leucine (activity is 6.8% compared to the activity with N-acetyl-D-methionine) [Rhodococcus armeniensis, Rhodococcus armeniensis AM6.1]; N-acetyl-D-methionine + H2O -> acetate + D-methionine [Rhodococcus armeniensis, Rhodococcus armeniensis AM6.1]; N-acetyl-D-methionine + H2O <=> acetate + D-methionine (high activity, best substrate) [Rhodococcus armeniensis]; N-acetyl-D-oxyvaline + H2O -> acetate + D-oxyvaline (activity is 71.2% compared to the activity with N-acetyl-D-methionine) [Rhodococcus armeniensis]; N-acetyl-D-phenylalanine + H2O <=> acetate + D-phenylalanine (low activity) [Rhodococcus armeniensis]; N-acetyl-D-phenylalanine + H2O -> acetate + D-phenylalanine (activity is 28.8% compared to the activity with N-acetyl-D-methionine) [Rhodococcus armeniensis]; N-acetyl-D-tyrosine + H2O -> acetate + D-tyrosine (activity is 35.1% compared to the activity with N-acetyl-D-methionine) [Rhodococcus armeniensis]; N-acetyl-D-valine + H2O <=> acetate + D-valine (low activity) [Rhodococcus armeniensis]; N-acetyl-D-valine + H2O -> acetate + D-valine (activity is 9,3% compared to the activity with N-acetyl-D-methionine) [Rhodococcus armeniensis]; N-acetyl-DL-methionine + H2O <=> acetate + D-methionine (high activity) [Rhodococcus armeniensis]; N-acetyl-DL-oxyvaline + H2O <=> acetate + D-oxyvaline (high activity) [Rhodococcus armeniensis]; N-acetyl-DL-tyrosine + H2O <=> acetate + D-tyrosine (low activity) [Rhodococcus armeniensis]; N-acetyl-DL-valine + H2O <=> acetate + D-valine (low activity) [Rhodococcus armeniensis]
Inhibitors (-): acetate (slight competitive inhibition) [Rhodococcus armeniensis]; acetic acid (competitive inhibition) [Rhodococcus armeniensis]; N-acetyl-D-leucine (substrate inhibition) [Rhodococcus armeniensis]; N-Acetyl-DL-tyrosine (substrate inhibition) [Rhodococcus armeniensis]
Ki: 15.8 mM for N-Acetyl-DL-tyrosine (pH 7.8, 30°C, substrate inhibition) [Rhodococcus armeniensis]; 35.5 mM for N-acetyl-D-leucine (pH 7.8, 30°C, substrate inhibition) [Rhodococcus armeniensis]; 104.7 mM for acetate (pH 7.8, 30°C) [Rhodococcus armeniensis]; 104.7 mM for acetic acid (pH and temperature not specified in the publication) [Rhodococcus armeniensis]
KM: Michaelis-Menten kinetics, linear regression analysis, overview [Rhodococcus armeniensis]; 2 mM for N-acetyl-D-leucine (pH 7.8, 30°C) [Rhodococcus armeniensis]; 2.4 mM for N-acetyl-D-phenylalanine (pH 7.8, 30°C) [Rhodococcus armeniensis]; 2.5 mM for acetate (pH 7.8, 30°C) [Rhodococcus armeniensis]; 2.8 mM for N-acetyl-D-valine (pH 7.8, 30°C) [Rhodococcus armeniensis]; 4.7 mM for N-acetyl-D-methionine (pH 7.8, 30°C) [Rhodococcus armeniensis]; 8.5 mM for N-Acetyl-DL-tyrosine (pH 7.8, 30°C) [Rhodococcus armeniensis]; 27.3 mM for N-acetyl-D-alanine (pH 7.8, 30°C) [Rhodococcus armeniensis]; 66.9 mM for N-acetyl-DL-oxyvaline (pH 7.8, 30°C) [Rhodococcus armeniensis]
Specific activity: 0.01 µmol/min/mg (substrate: N-acetyl-L-valine, pH 7.8, 30°C) [Rhodococcus armeniensis]; 0.22 µmol/min/mg (substrate: N-acetyl-L-methionine, pH 7.8, 30°C) [Rhodococcus armeniensis]; 1.1 µmol/min/mg (substrate: N-acetyl-DL-arginine, pH 7.8, 30°C) [Rhodococcus armeniensis]; 1.32 µmol/min/mg (substrate: N-acetyl-DL-tryptophane, pH 7.8, 30°C) [Rhodococcus armeniensis]; 1.55 µmol/min/mg (substrate: N-acetyl-D-leucine, pH 7.8, 30°C) [Rhodococcus armeniensis]; 2.1 µmol/min/mg (substrate: N-acetyl-DL-valine, pH 7.8, 30°C) [Rhodococcus armeniensis]; 2.76 µmol/min/mg (substrate: N-acetyl-D-valine, pH 7.8, 30°C) [Rhodococcus armeniensis]; 6.51 µmol/min/mg (substrate: N-acetyl-D-phenylalanine, pH 7.8, 30°C) [Rhodococcus armeniensis]; 6.95 µmol/min/mg (substrate: N-acetyl-D-alanine, pH 7.8, 30°C) [Rhodococcus armeniensis]; 7.95 µmol/min/mg (substrate: N-acetyl-DL-tyrosine, pH 7.8, 30°C) [Rhodococcus armeniensis]; 11.9 µmol/min/mg (substrate: N-acetyl-DL-allylglycine, pH 7.8, 30°C) [Rhodococcus armeniensis]; 16.12 µmol/min/mg (substrate: N-acetyl-DL-oxyvaline, pH 7.8, 30°C) [Rhodococcus armeniensis]; 22.41 µmol/min/mg (substrate: N-acetyl-DL-methionine, pH 7.8, 30°C) [Rhodococcus armeniensis]; 22.63 µmol/min/mg (substrate: N-acetyl-D-methionine, pH 7.8, 30°C) [Rhodococcus armeniensis]
pH optimum: 7.8 [Rhodococcus armeniensis]
Temperature optimum: 30 °C (assay at) [Rhodococcus armeniensis]
Names used: D-Aminoacylase [Rhodococcus armeniensis]

Hambardzumyan, A.; Mkhitaryan, A.; Paloyan, A.; Dadayan, S. Covalent immobilization of D-aminoacylase of strain Rhodococcus armeniensis AM6.1 and the characteristics of the biocatalyst (2017), Appl. Biochem. Microbiol., 53, 20-24 .
Organisms: Rhodococcus armeniensis, Rhodococcus armeniensis AM6.1
Substrates and products: N-acetyl-D-methionine + H2O -> acetate + D-methionine [Rhodococcus armeniensis, Rhodococcus armeniensis AM6.1]
Variants: immobilization of D-aminoacylase of the strain Rhodococcus armeniensis AM6.1 is carried out on the silochrome C-80 with a yield of enzymatic activity of 20%. Aminated silochrome is activated with glutaraldehyde, free aldehyde groups are blocked. The temperature and pH optima, thermal stability, and dependence of thermal stability on pH for free and immobilized enzymes are determined, overview [Rhodococcus armeniensis]
pH optimum: 7 (immobilized enzyme) [Rhodococcus armeniensis]; 7.8 (free enzyme) [Rhodococcus armeniensis]
Temperature optimum: 40 °C (both free and immobilized enzyme) [Rhodococcus armeniensis]
pH stability: 7-10 (20 min, the immobilized partially purified enzyme is most stable at pH 8.5 with over 50% stability at pH 7.0-10.0 and above) [Rhodococcus armeniensis]; 8-10 (20 min, the free partially purified enzyme is most stable at pH 9.0 with over 50% stability at pH 8.0-10.0) [Rhodococcus armeniensis]
Thermal stability: 20-35 °C (20 min, the free partially purified enzyme is most stable at 20°C with 50% activity remaining at 35°C) [Rhodococcus armeniensis]; 20-40 °C (20 min, the immobilized partially purified enzyme is most stable at 20°C with 50% activity remaining at 40°C) [Rhodococcus armeniensis]
Stability: D-valine stablizes the partially purified and immobilized enzyme, while Zn2+ destabilizes it. N-acetyl-D-methionine and glycerol have no or poor effects [Rhodococcus armeniensis]
Purification: the enzyme is partially purified [Rhodococcus armeniensis]
Names used: D-Aminoacylase [Rhodococcus armeniensis]

Gao, X.; Ma, Q.; Zhu, H. Distribution, industrial applications, and enzymatic synthesis of D-amino acids (2015), Appl. Microbiol. Biotechnol., 99, 3341-3349 .
Organisms: Alcaligenes sp.
Substrates and products: N-acyl-D-amino acid amidohydrolase catalyzes the hydrolysis of N-acyl-D-amino acid to its corresponding D-amino acid and fatty acid from an amino acid mixture or the N-acyl-DL-amino acid directly
Variants: optimization of the enzyme for use on large-scale industrial applications
Application: industry (industrial applications of D-amino acids, produced by several different enzymes on different pathways, including the N-acyl-D-amino acid amidohydrolase, are in the pharmaceutical industry for antibiotics production or as medicine, or in food industry for food sweeteners, or in cosmetics in skin protection products); synthesis (the D-stereospecific amidohydrolase hydrolyzes the N-acyl-D-amino acid to produce its corresponding D-amino acid, and N-acyl-D-amino acid is left to be used again for chemical racemization. D-amino acids produced by this method include D-Ala, D-Arg, D-Asp, D-Glu, and D-Leu. Commercial process, overview)
Names used: D-amidohydrolase; N-Acyl-D-amino acid amidohydrolase

Yano, S.; Haruta, H.; Ikeda, T.; Kikuchi, T.; Murakami, M.; Moriguchi, M.; Wakayama, M. Engineering the substrate specificity of Alcaligenes D-aminoacylase useful for the production of D-amino acids by optical resolution (2011), J. Chromatogr. B, 879, 3247-3252 .
Organisms: Achromobacter xylosoxidans, Achromobacter xylosoxidans A-6
Protein: dan (P72349) [Achromobacter xylosoxidans, Achromobacter xylosoxidans A-6]
Function: amino acid residues Phe191, Leu298, Tyr344, and Met346 interact with the side chain of the substrate [Achromobacter xylosoxidans]
Variants: F191W (site-directed mutagenesis, the catalytic efficiency of the mutant toward N-acetyl-D-Trp and N-acetyl-D-Ala is enhanced by 15.6 and 1.5folds, respectively, compared to the wild-type enzyme, with unaltered other properties, e.g. pH and temperature dependence) [Achromobacter xylosoxidans]; L298A (site-directed mutagenesis, the catalytic efficiency of the mutant toward N-acetyl-D-Trp is enhanced by 4.4folds compared to the wild-type enzyme, with unaltered other properties, e.g. pH and temperature dependence) [Achromobacter xylosoxidans]; construction of mutant AxD-NAases with substrate specificities different from those of wild-type enzyme. The substrate recognition site of the AxD-NAase is rationally manipulated based on computational structural analysis and comparison of its primary structure with other D-aminoacylases with distinct substrate specificities. Mutations of amino acid residues, Phe191, Leu298, Tyr344, and Met346, which interact with the side chain of the substrate, induce marked changes in activities toward each substrate [Achromobacter xylosoxidans]
pH stability: 7-10 (the immobilized partially purified enzyme is most stable at pH 8.5 with over 50% stability at pH 7.0-10.0 and above) [Achromobacter xylosoxidans]
Application: biotechnology (D-aminoacylase from Alcaligenes xylosoxydans subsp. xylosoxydans A-6 is used for the biotechnological production of D-amino acid from the racemic mixture of N-acyl-DL-amino acids) [Achromobacter xylosoxidans]; synthesis (D-aminoacylase from Alcaligenes xylosoxydans subsp. xylosoxydans A-6 is used for the biotechnological production of D-amino acid from the racemic mixture of N-acyl-DL-amino acids) [Achromobacter xylosoxidans]
Names used: AxD-NAase [Achromobacter xylosoxidans]; D-Aminoacylase [Achromobacter xylosoxidans]; dan [Achromobacter xylosoxidans]